How TLR agonist promotes the efficacy of checkpoint blockade therapy
TLRs as a Promise Target Along With Immune Checkpoint Against Gastric Cancer. Lin Cui, et al. Front Cell Dev Biol. 2020;8:611444. PMC7813757, F2

How TLR agonist promotes the efficacy of checkpoint blockade therapy. CTLA-4 is expressed on the surface of CD8+ T cell, combining with B7 on dendritic cells (DCs), to regulate T cell responses. CTLA-4 pathway can be blocked by anti-CTLA-4 antibodies. TLR agonist activates TLR on DC. Activated TLRs pathway can induce proliferation or activation of CD8+ T cells, M1 macrophages and NK-cells, and depletion of M2 macrophages and Tregs. CD8+ T cells, M1 macrophages and NK-cells recognize and kill tumor cells in TME. PD-1 is expressed on CD8+ T cell. PD-L1 is expressed on tumor cell. The combination of PD-1 with PD-L1 inhibits the anti-tumor effect of T cells, that can be blocked by anti-PD-1 or anti-PD-L1 antibodies. TLR agonist and anti-CTLA-4/anti-PD-1/anti-PD-L1 antibodies play a synergistic role in anti-tumor immunotherapy. TLR, toll-like receptor; TCR, T cell receptor; CTLA-4, The cytotoxic T-lymphocyte-associated antigen-4; PD-1, Programmed cell death protein 1; PD-L1, Programmed death ligand 1; TME, Tumor microenvironment.
